Pathway figure: Design of disease network based on mRNA expression analysis and effects of cytokines, chemokines and growth factors described in the literature
Paper: Design and validation of a disease network of inflammatory processes in the NSG-UC mouse model. Henrika Jodeleit, et al. J Transl Med. 2017;15:265. PMC5745765, F7
Candidate Homo sapiens genes, from OCR of the figure and alias matching: IFNG, IL33, TSLP, CD1A, TGFB1, HGF
Candidate Mus musculus genes, from OCR of the figure and alias matching: Ifng, Il34, Tslp, Tgfb1, Hgf

Caption: Design of disease network based on mRNA expression analysis and effects of cytokines, chemokines and growth factors described in the literature. Activation of remodeling pathway by IL-34
